Pathway: 4-aminobutanoate degradation
Organism: Gorilla gorilla gorilla (Western lowland gorilla)

Class: Amino-acid degradation

Member: Succinate-semialdehyde dehydrogenase, mitochondrial, gene ALDH5A1, UniProt Q6A2H1, EC 1.2.1.24
  succinate semialdehyde + NAD(+) + H2O = succinate + NADH + 2 H(+) [RHEA:13217]
  Regulation: Redox-regulated. Inhibited under oxidizing conditions (By similarity).
  Location: Mitochondrion
